EC 2.3.1.26: sterol O-acyltransferase (BRENDA) (part 8 of 13)
Reaction: acyl-CoA + cholesterol = CoA + cholesterol ester

IC50 (continued):
- 0.00276 mM for (3S,4aR,6S,6aS,12R,12aS,12bS)-12-hydroxy-4,6a,12b-trimethyl-11-oxo-3-(propanoyloxy)-4-[(propanoyloxy)methyl]-9-(pyridin-3-yl)-1,3,4,4a,5,6,6a,12,12a,12b-decahydro-2H,11H-naphtho[2,1-b]pyrano[3,4-e]pyran-6-yl 4-cyanobenzoate (isozyme ACAT1, pH and temperature not specified in the publication); Homo sapiens [Ohtawa 2013b]
- 0.0028 mM for (2R,4bR,6S,6aS,12R,12aS,12bS,14aS)-12-hydroxy-4a,6a,12b-trimethyl-11-oxo-2-phenyl-9-(pyridin-3-yl)-4,4a,4b,5,6,6a,12,12a,12b,13,14,14a-dodecahydro-2H,11H-pyrano[3'',4'':5',6']pyrano[3',2':5,6]naphtho[2,1-d][1,3]dioxin-6-yl 4-cyanobenzoate (isozyme ACAT1, pH and temperature not specified in the publication); Homo sapiens [Ohtawa 2013c]
- 0.0028 mM for (3S,4aR,6S,6aS,12R,12aS,12bS)-3-(acetyloxy)-4-[(acetyloxy)methyl]-12-hydroxy-4,6a,12b-trimethyl-11-oxo-9-(pyridin-3-yl)-1,3,4,4a,5,6,6a,12,12a,12b-decahydro-2H,11H-naphtho[2,1-b]pyrano[3,4-e]pyran-6-yl 4-hydroxybenzoate (isozyme ACAT1, pH and temperature not specified in the publication); Homo sapiens [Ohtawa 2013a]
- 0.0028 mM for (3S,4R,4aS,6S,6aS,12R,12aR,12bR)-4-[(acetyloxy)methyl]-3-(butanoyloxy)-12,12b-dihydroxy-4,6a-dimethyl-11-oxo-9-pyridin-3-yl-1,3,4,4a,5,6,6a,12,12a,12b-decahydro-2H,11H-benzo[f]pyrano[4,3-b]chromen-6-yl hexanoate (isoform ACAT1, cell-based assay); Chlorocebus aethiops [Ohshiro 2008]
- 0.0028 mM for celludinone B (cell-based assay, 37°C, pH not specified in the publication); Chlorocebus aethiops [Ohshiro 2018]
- 0.0028 mM for purpactin C (enzyme assay); Cricetulus griseus [Ohshiro 2007]
- 0.00286 mM for (3S,4aR,6S,6aS,12R,12aS,12bS)-6-(acetyloxy)-4-[(acetyloxy)methyl]-12-hydroxy-4,6a,12b-trimethyl-11-oxo-9-(pyridin-3-yl)-1,3,4,4a,5,6,6a,12,12a,12b-decahydro-2H,11H-naphtho[2,1-b]pyrano[3,4-e]pyran-3-yl 3-phenylpropanoate (isozyme ACAT1, pH and temperature not specified in the publication); Homo sapiens [Ohtawa 2013b]
- 0.0029 mM for celludinone B (cell-based assay, 37°C, pH not specified in the publication); Homo sapiens [Ohshiro 2018]
- 0.003 mM for (2R,4bR,6S,6aS,12R,12aS,12bS,14aS)-12-hydroxy-4a,6a,12b-trimethyl-11-oxo-2-phenyl-9-(pyridin-3-yl)-4,4a,4b,5,6,6a,12,12a,12b,13,14,14a-dodecahydro-2H,11H-pyrano[3'',4'':5',6']pyrano[3',2':5,6]naphtho[2,1-d][1,3]dioxin-6-yl 3-fluorobenzoate (isozyme ACAT1, pH and temperature not specified in the publication); Homo sapiens [Ohtawa 2013c]
- 0.003 mM for beauveriolide I (enzyme-based assay, pH 7.2, 37°C); Chlorocebus aethiops [Ohshiro 2017]
- 0.003 mM for beauveriolide III (IC50: 0.003 mM, ACAT1); Chlorocebus aethiops [Ohshiro 2007]
- 0.003 mM for beauveriolide III (IC50: 0.003 mM, ACAT2); Chlorocebus aethiops [Ohshiro 2007]
- 0.003 mM for beauveriolide III (enzyme assay); Cricetulus griseus [Ohshiro 2007]
- 0.003 mM for pactimibe sulfate (ACAT-2); Homo sapiens [Terasaka 2007]
- 0.003 mM for spylidone (IC50: 0.003 mM, ACAT2); Chlorocebus aethiops [Ohshiro 2007]
- 0.003 mM for spylidone (enzyme assay); Cricetulus griseus [Ohshiro 2007]
- 0.003059 mM for 2-[(5aS,6S,8S,9aS,10R)-6-(acetyloxy)-10-hydroxy-5a-methyl-1-oxo-3-(pyridin-3-yl)-6,7,8,9,9a,10-hexahydro-1H,5aH-pyrano[4,3-b][1]benzopyran-8-yl]-2-methylpropane-1,3-diyl diacetate (isozyme ACAT2, pH and temperature not specified in the publication); Homo sapiens [Zhan 2015]
- 0.00309 mM for (3S,4aR,6S,6aS,12R,12aS,12bS)-3-(acetyloxy)-4-[(2-ethoxy-2-oxoethyl)carbamoyl]-12-hydroxy-4,6a,12b-trimethyl-11-oxo-9-(pyridin-3-yl)-1,3,4,4a,5,6,6a,12,12a,12b-decahydro-2H,11H-naphtho[2,1-b]pyrano[3,4-e]pyran-6-yl 4-cyanobenzoate (isozyme ACAT2, pH and temperature not specified in the publication); Homo sapiens [Ohtawa 2013b]
- 0.0032 mM for (4aR,4bS,6S,6aS,12R,12aR,12bR,14aS)-12,12b-dihydroxy-4a,6a-dimethyl-2-(2-methylphenyl)-11-oxo-9-pyridin-3-yl-4,4a,4b,5,6,6a,12,12a,12b,13,14,14a-dodecahydro-11H-pyrano[4',3':2,3]chromeno[6,5-f][1,3]benzodioxin-6-yl pentanoate (isoform ACAT1, cell-based assay); Chlorocebus aethiops [Ohshiro 2008]
- 0.0032 mM for (4aR,6S,6aS,12R,12aS,12bS)-3-(acetyloxy)-4-[(acetyloxy)methyl]-12-hydroxy-4,6a,12b-trimethyl-11-oxo-9-(pyridin-3-yl)-1,3,4,4a,5,6,6a,12,12a,12b-decahydro-2H,11H-naphtho[2,1-b]pyrano[3,4-e]pyran-6-yl naphthalene-1-carboxylate (isozyme ACAT1, pH and temperature not specified in the publication); Homo sapiens [Ohtawa 2013a]
- 0.0032 mM for beauveriolide I (enzyme-based assay, pH 7.2, 37°C); Homo sapiens [Ohshiro 2017]
- 0.0034 mM for (2R,4bR,6S,6aS,12R,12aS,12bS,14aS)-12-hydroxy-4a,6a,12b-trimethyl-11-oxo-2-phenyl-9-(pyridin-3-yl)-4,4a,4b,5,6,6a,12,12a,12b,13,14,14a-dodecahydro-2H,11H-pyrano[3'',4'':5',6']pyrano[3',2':5,6]naphtho[2,1-d][1,3]dioxin-6-yl 2-methoxybenzoate (isozyme ACAT1, pH and temperature not specified in the publication); Homo sapiens [Ohtawa 2013c]
- 0.00341 mM for (3S,4aR,6S,6aS,12R,12aS,12bS)-3-(acetyloxy)-12-hydroxy-4-[(2-methoxy-2-oxoethyl)carbamoyl]-4,6a,12b-trimethyl-11-oxo-9-(pyridin-3-yl)-1,3,4,4a,5,6,6a,12,12a,12b-decahydro-2H,11H-naphtho[2,1-b]pyrano[3,4-e]pyran-6-yl 4-cyanobenzoate (isozyme ACAT2, pH and temperature not specified in the publication); Homo sapiens [Ohtawa 2013b]
- 0.0035 mM for (3S,4R,4aS,6S,6aS,12R,12aR,12bR)-3-(acetyloxy)-4-[(acetyloxy)methyl]-12,12b-dihydroxy-4,6a-dimethyl-11-oxo-9-pyridin-3-yl-1,3,4,4a,5,6,6a,12,12a,12b-decahydro-2H,11H-benzo[f]pyrano[4,3-b]chromen-6-yl 3-methylbutanoate (isoform ACAT1, cell-based assay); Chlorocebus aethiops [Ohshiro 2008]
- 0.00364 mM for (3S,4aR,6S,6aS,12R,12aS,12bS)-3-(acetyloxy)-12-hydroxy-4,6a,12b-trimethyl-11-oxo-4-(propylcarbamoyl)-9-(pyridin-3-yl)-1,3,4,4a,5,6,6a,12,12a,12b-decahydro-2H,11H-naphtho[2,1-b]pyrano[3,4-e]pyran-6-yl 4-cyanobenzoate (isozyme ACAT1, pH and temperature not specified in the publication); Homo sapiens [Ohtawa 2013b]
- 0.0037 mM for pipercide; Rattus norvegicus [Rho 2007]
- 0.00373 mM for (2R,4bR,6S,6aS,12R,12aS,12bS,14aS)-12-hydroxy-4a,6a,12b-trimethyl-2-(3-methylphenyl)-11-oxo-9-(pyridin-3-yl)-4,4a,4b,5,6,6a,12,12a,12b,13,14,14a-dodecahydro-2H,11H-pyrano[3'',4'':5',6']pyrano[3',2':5,6]naphtho[2,1-d][1,3]dioxin-6-yl 4-cyanobenzoate (isozyme ACAT1, pH and temperature not specified in the publication); Homo sapiens [Ohtawa 2013c]
- 0.0038 mM for (4aR,4bS,6S,6aS,12R,12aR,12bR,14aS)-12,12b-dihydroxy-4a,6a-dimethyl-2-(4-methylphenyl)-11-oxo-9-pyridin-3-yl-4,4a,4b,5,6,6a,12,12a,12b,13,14,14a-dodecahydro-11H-pyrano[4',3':2,3]chromeno[6,5-f][1,3]benzodioxin-6-yl pentanoate (isoform ACAT1, cell-based assay); Chlorocebus aethiops [Ohshiro 2008]
- 0.0038 mM for (4aR,6S,6aS,12R,12aS,12bS)-3-(acetyloxy)-4-[(acetyloxy)methyl]-12-hydroxy-4,6a,12b-trimethyl-11-oxo-9-(pyridin-3-yl)-1,3,4,4a,5,6,6a,12,12a,12b-decahydro-2H,11H-naphtho[2,1-b]pyrano[3,4-e]pyran-6-yl 4-(1-benzothiophen-2-yl)benzoate (isozyme ACAT1, pH and temperature not specified in the publication); Homo sapiens [Ohtawa 2013a]
- 0.004 mM for sespendole; Mus musculus [Ohshiro 2007]
- 0.00414 mM for (3S,4aR,6S,6aS,12R,12aS,12bS)-3-(acetyloxy)-4-[(acetyloxy)methyl]-12-hydroxy-4,6a,12b-trimethyl-11-oxo-9-(pyridin-3-yl)-1,3,4,4a,5,6,6a,12,12a,12b-decahydro-2H,11H-naphtho[2,1-b]pyrano[3,4-e]pyran-6-yl 3-fluoro-4-nitrobenzoate (isozyme ACAT1, pH and temperature not specified in the publication); Homo sapiens [Ohtawa 2013a]
- 0.00416 mM for (3S,4aR,6S,6aS,12R,12aS,12bS)-3-(acetyloxy)-4-[(acetyloxy)methyl]-12-hydroxy-4,6a,12b-trimethyl-11-oxo-9-(pyridin-3-yl)-1,3,4,4a,5,6,6a,12,12a,12b-decahydro-2H,11H-naphtho[2,1-b]pyrano[3,4-e]pyran-6-yl 4-cyanobenzoate (isozyme ACAT1, pH and temperature not specified in the publication); Homo sapiens [Ohtawa 2013a, Ohtawa 2013b]
- 0.0042 mM for (3S,4S,4aR,6S,6aS,12R,12aR,12bR)-3-(acetyloxy)-4-[(acetyloxy)methyl]-4,12,12b-trihydroxy-6a-methyl-11-oxo-9-pyridin-3-yl-1,3,4,4a,5,6,6a,12,12a,12b-decahydro-2H,11H-benzo[f]pyrano[4,3-b]chromen-6-yl (2E)-pent-2-enoate (isoform ACAT1, cell-based assay); Chlorocebus aethiops [Ohshiro 2008]
- 0.0043 mM for (2R,4bR,6S,6aS,12R,12aS,12bS,14aS)-12-hydroxy-4a,6a,12b-trimethyl-11-oxo-2-phenyl-9-(pyridin-3-yl)-4,4a,4b,5,6,6a,12,12a,12b,13,14,14a-dodecahydro-2H,11H-pyrano[3'',4'':5',6']pyrano[3',2':5,6]naphtho[2,1-d][1,3]dioxin-6-yl 3-bromobenzoate (isozyme ACAT1, pH and temperature not specified in the publication); Homo sapiens [Ohtawa 2013c]
- 0.0043 mM for (2R,4bR,6S,6aS,12R,12aS,12bS,14aS)-12-hydroxy-4a,6a,12b-trimethyl-11-oxo-2-phenyl-9-(pyridin-3-yl)-4,4a,4b,5,6,6a,12,12a,12b,13,14,14a-dodecahydro-2H,11H-pyrano[3'',4'':5',6']pyrano[3',2':5,6]naphtho[2,1-d][1,3]dioxin-6-yl 3-methoxybenzoate (isozyme ACAT1, pH and temperature not specified in the publication); Homo sapiens [Ohtawa 2013c]
- 0.0043 mM for [(3S,4aR,6S,6aS,12R,12aS,12bS)-3,6-bis(acetyloxy)-12-hydroxy-4,6a,12b-trimethyl-11-oxo-9-(pyridin-3-yl)-1,3,4,4a,5,6,6a,12,12a,12b-decahydro-2H,11H-naphtho[2,1-b]pyrano[3,4-e]pyran-4-yl]methyl 3-phenylpropanoate (isozyme ACAT1, pH and temperature not specified in the publication); Homo sapiens [Ohtawa 2013b]
- 0.0043 mM for avasimibe (macrophage); Rattus norvegicus [Terasaka 2007]
- 0.0043 mM for glisoprenin A (cell-based assay); Cricetulus griseus [Ohshiro 2007]
- 0.0045 mM for purpactin A; Rattus norvegicus [Ohshiro 2007]
- 0.0047 mM for pactimibe sulfate (THP-1 cell); Homo sapiens [Terasaka 2007]
- 0.0048 mM for celludinone A1 (cell-based assay, 37°C, pH not specified in the publication); Chlorocebus aethiops [Ohshiro 2018]
- 0.0049 mM for (3S,4aR,6S,6aS,12R,12aS,12bS)-12-hydroxy-4,6a,12b-trimethyl-3-[(2-methylpropanoyl)oxy]-4-[[(2-methylpropanoyl)oxy]methyl]-11-oxo-9-(pyridin-3-yl)-1,3,4,4a,5,6,6a,12,12a,12b-decahydro-2H,11H-naphtho[2,1-b]pyrano[3,4-e]pyran-6-yl 4-cyanobenzoate (isozyme ACAT1, pH and temperature not specified in the publication); Homo sapiens [Ohtawa 2013b]
- 0.0049 mM for pactimibe sulfate (ACAT-1); Homo sapiens [Terasaka 2007]
- 0.005 mM for spylidone (cell-based assay); Cricetulus griseus [Ohshiro 2007]
- 0.0051 mM for (3S,4aR,6S,6aS,12R,12aS,12bS)-3-(acetyloxy)-4-[(acetyloxy)methyl]-12-hydroxy-4,6a,12b-trimethyl-11-oxo-9-(pyridin-3-yl)-1,3,4,4a,5,6,6a,12,12a,12b-decahydro-2H,11H-naphtho[2,1-b]pyrano[3,4-e]pyran-6-yl 4-aminobenzoate (isozyme ACAT1, pH and temperature not specified in the publication); Homo sapiens [Ohtawa 2013a]
- 0.0052 mM for FD-549 (cell-based assay, 37°C, pH not specified in the publication); Homo sapiens [Ohshiro 2018]
- 0.0055 mM for (2R,4bR,6S,6aS,12R,12aS,12bS,14aS)-12-hydroxy-4a,6a,12b-trimethyl-11-oxo-2-phenyl-9-(pyridin-3-yl)-4,4a,4b,5,6,6a,12,12a,12b,13,14,14a-dodecahydro-2H,11H-pyrano[3'',4'':5',6']pyrano[3',2':5,6]naphtho[2,1-d][1,3]dioxin-6-yl 4-formylbenzoate (isozyme ACAT1, pH and temperature not specified in the publication); Homo sapiens [Ohtawa 2013c]
- 0.00554 mM for (2R,4bR,6S,6aS,12R,12aS,12bS,14aS)-12-hydroxy-4a,6a,12b-trimethyl-2-(4-methylphenyl)-11-oxo-9-(pyridin-3-yl)-4,4a,4b,5,6,6a,12,12a,12b,13,14,14a-dodecahydro-2H,11H-pyrano[3'',4'':5',6']pyrano[3',2':5,6]naphtho[2,1-d][1,3]dioxin-6-yl 4-fluorobenzoate (isozyme ACAT1, pH and temperature not specified in the publication); Homo sapiens [Ohtawa 2013c]
- 0.0057 mM for purpactin B (cell-based assay); Cricetulus griseus [Ohshiro 2007]
- 0.0058 mM for (2R,4bR,6S,6aS,12R,12aS,12bS,14aS)-12-hydroxy-4a,6a,12b-trimethyl-11-oxo-2-phenyl-9-(pyridin-3-yl)-4,4a,4b,5,6,6a,12,12a,12b,13,14,14a-dodecahydro-2H,11H-pyrano[3'',4'':5',6']pyrano[3',2':5,6]naphtho[2,1-d][1,3]dioxin-6-yl 4-chlorobenzoate (isozyme ACAT1, pH and temperature not specified in the publication); Homo sapiens [Ohtawa 2013c]
- 0.006 mM for aurasperone A (isoform ACAT1, 37°C, cell-based assay); Chlorocebus aethiops [Sakai 2008]
- 0.006 mM for flavasperone (isoform ACAT2, 37°C, cell-based assay); Chlorocebus aethiops [Sakai 2008]
- 0.0061 mM for celludinone A2 (cell-based assay, 37°C, pH not specified in the publication); Chlorocebus aethiops [Ohshiro 2018]
- 0.0062 mM for (2R,4bR,6S,6aS,12R,12aS,12bS,14aS)-12-hydroxy-4a,6a,12b-trimethyl-11-oxo-2-phenyl-9-(pyridin-3-yl)-4,4a,4b,5,6,6a,12,12a,12b,13,14,14a-dodecahydro-2H,11H-pyrano[3'',4'':5',6']pyrano[3',2':5,6]naphtho[2,1-d][1,3]dioxin-6-yl 4-fluorobenzoate (isozyme ACAT1, pH and temperature not specified in the publication); Homo sapiens [Ohtawa 2013c]
- 0.0065 mM for sespendole (cell-based assay); Cricetulus griseus [Ohshiro 2007]
- 0.00666 mM for (3S,4aR,6S,6aS,12R,12aS,12bS)-3-(acetyloxy)-12-hydroxy-4,6a,12b-trimethyl-11-oxo-4-[(propanoyloxy)methyl]-9-(pyridin-3-yl)-1,3,4,4a,5,6,6a,12,12a,12b-decahydro-2H,11H-naphtho[2,1-b]pyrano[3,4-e]pyran-6-yl 4-cyanobenzoate (isozyme ACAT1, pH and temperature not specified in the publication); Homo sapiens [Ohtawa 2013b]
- 0.0068 mM for biseokeaniamide B (enzyme-based assay, 37°C, pH not specified in the publication); Homo sapiens [Iwasaki 2017]
- 0.0069 mM for (2R,4bR,6S,6aS,12R,12aS,12bS,14aS)-12-hydroxy-4a,6a,12b-trimethyl-11-oxo-2-phenyl-9-(pyridin-3-yl)-4,4a,4b,5,6,6a,12,12a,12b,13,14,14a-dodecahydro-2H,11H-pyrano[3'',4'':5',6']pyrano[3',2':5,6]naphtho[2,1-d][1,3]dioxin-6-yl 4-bromobenzoate (isozyme ACAT1, pH and temperature not specified in the publication); Homo sapiens [Ohtawa 2013c]
- 0.0069 mM for (2R,4bR,6S,6aS,12R,12aS,12bS,14aS)-12-hydroxy-4a,6a,12b-trimethyl-11-oxo-2-phenyl-9-(pyridin-3-yl)-4,4a,4b,5,6,6a,12,12a,12b,13,14,14a-dodecahydro-2H,11H-pyrano[3'',4'':5',6']pyrano[3',2':5,6]naphtho[2,1-d][1,3]dioxin-6-yl 4-methoxybenzoate (isozyme ACAT1, pH and temperature not specified in the publication); Homo sapiens [Ohtawa 2013c]
- 0.0069 mM for biseokeaniamide B (cell-based assay, 37°C, pH not specified in the publication); Homo sapiens [Iwasaki 2017]
- 0.007 mM for aurasperone D (isoform ACAT1, 37°C, cell-based assay); Chlorocebus aethiops [Sakai 2008]
- 0.007 mM for spylidone (IC50: 0.007 mM, ACAT1); Chlorocebus aethiops [Ohshiro 2007]
- 0.007 mM for spylidone (enzyme assay); Cricetulus griseus [Ohshiro 2007]
- 0.00741 mM for (3S,4aR,6S,6aS,12R,12aS,12bS)-3-(acetyloxy)-4-[(acetyloxy)methyl]-12-hydroxy-4,6a,12b-trimethyl-11-oxo-9-(pyridin-3-yl)-1,3,4,4a,5,6,6a,12,12a,12b-decahydro-2H,11H-naphtho[2,1-b]pyrano[3,4-e]pyran-6-yl 4-nitrobenzoate (isozyme ACAT1, pH and temperature not specified in the publication); Homo sapiens [Ohtawa 2013a]
- 0.008 mM for celludinone A1 (cell-based assay, 37°C, pH not specified in the publication); Homo sapiens [Ohshiro 2018]
- 0.008 mM for terpendole C (IC50: 0.008 mM, ACAT1); Chlorocebus aethiops [Ohshiro 2007]
- 0.008 mM for terpendole C (enzyme assay); Cricetulus griseus [Ohshiro 2007]
- 0.00811 mM for (2R,4bR,6S,6aS,12R,12aS,12bS,14aS)-12-hydroxy-4a,6a,12b-trimethyl-2-(4-methylphenyl)-11-oxo-9-(pyridin-3-yl)-4,4a,4b,5,6,6a,12,12a,12b,13,14,14a-dodecahydro-2H,11H-pyrano[3'',4'':5',6']pyrano[3',2':5,6]naphtho[2,1-d][1,3]dioxin-6-yl 4-cyanobenzoate (isozyme ACAT1, pH and temperature not specified in the publication); Homo sapiens [Ohtawa 2013c]
- 0.0082 mM for avasimibe (liver); Rattus norvegicus [Terasaka 2007]
- 0.0088 mM for celludinone A1 (cell-based assay, 37°C, pH not specified in the publication); Chlorocebus aethiops [Ohshiro 2018]
- 0.009 mM for K97-0239A (cell-based assay); Cricetulus griseus [Ohshiro 2007]
- 0.00915 mM for (3S,4aR,6S,6aS,12R,12aS,12bS)-3-(acetyloxy)-12-hydroxy-4,6a,12b-trimethyl-4-[[(2-methylpropanoyl)oxy]methyl]-11-oxo-9-(pyridin-3-yl)-1,3,4,4a,5,6,6a,12,12a,12b-decahydro-2H,11H-naphtho[2,1-b]pyrano[3,4-e]pyran-6-yl 4-cyanobenzoate (isozyme ACAT1, pH and temperature not specified in the publication); Homo sapiens [Ohtawa 2013b]
- 0.0092 mM for avasimibe (ACAT-2); Homo sapiens [Terasaka 2007]
- 0.00951 mM for (2R,4bR,6S,6aS,12R,12aS,12bS,14aS)-12-hydroxy-4a,6a,12b-trimethyl-2-(3-methylphenyl)-11-oxo-9-(pyridin-3-yl)-4,4a,4b,5,6,6a,12,12a,12b,13,14,14a-dodecahydro-2H,11H-pyrano[3'',4'':5',6']pyrano[3',2':5,6]naphtho[2,1-d][1,3]dioxin-6-yl 4-fluorobenzoate (isozyme ACAT1, pH and temperature not specified in the publication); Homo sapiens [Ohtawa 2013c]
- 0.0096 mM for biseokeaniamide A (enzyme-based assay, 37°C, pH not specified in the publication); Homo sapiens [Iwasaki 2017]
- 0.0099 mM for biseokeaniamide B (enzyme-based assay, 37°C, pH not specified in the publication); Homo sapiens [Iwasaki 2017]
- 0.0099 mM for FD-549 (cell-based assay, 37°C, pH not specified in the publication); Chlorocebus aethiops [Ohshiro 2018]
- 0.01 mM for (2R,4bR,6S,6aS,12R,12aS,12bS,14aS)-2-(2,4-dimethylphenyl)-12-hydroxy-4a,6a,12b-trimethyl-11-oxo-9-(pyridin-3-yl)-4,4a,4b,5,6,6a,12,12a,12b,13,14,14a-dodecahydro-2H,11H-pyrano[3'',4'':5',6']pyrano[3',2':5,6]naphtho[2,1-d][1,3]dioxin-6-yl 4-cyanobenzoate (isozyme ACAT1, pH and temperature not specified in the publication); Homo sapiens [Ohtawa 2013c]
- 0.01 mM for glisoprenin A (cell-based assay); Cricetulus griseus [Ohshiro 2007]
- 0.01 mM for purpactin B (cell-based assay); Cricetulus griseus [Ohshiro 2007]
- 0.01 mM for purpactin C (cell-based assay); Cricetulus griseus [Ohshiro 2007]
- 0.01 mM for terpendole C (cell-based assay); Cricetulus griseus [Ohshiro 2007]
- 0.011 mM for biseokeaniamide C (enzyme-based assay, 37°C, pH not specified in the publication); Homo sapiens [Iwasaki 2017]
- 0.0115 mM for 3beta-hydroxylup-20(29)-en-28-oic acid; Homo sapiens [Lee 2008]
- 0.012 mM for averufanin (isoform ACAT2, 37°C, cell-based assay); Chlorocebus aethiops [Sakai 2008]
- 0.012 mM for beta-sanshool; Homo sapiens [Park 2007]
- 0.012 mM for beta-sanshool (IC50: 0.012 mM); Homo sapiens [Park 2007]
- 0.012 mM for biseokeaniamide C (cell-based assay, 37°C, pH not specified in the publication); Homo sapiens [Iwasaki 2017]
- 0.012 mM for celludinone A1 (cell-based assay, 37°C, pH not specified in the publication); Homo sapiens [Ohshiro 2018]
- 0.012 mM for glisoprenin A; Rattus norvegicus [Ohshiro 2007]
- 0.012 mM for purpactin B (IC50: 0.012 mM, ACAT2); Chlorocebus aethiops [Ohshiro 2007]
- 0.012 mM for purpactin B (enzyme assay); Cricetulus griseus [Ohshiro 2007]
- 0.012 mM for sespendole (IC50: 0.012 mM, ACAT2); Chlorocebus aethiops [Ohshiro 2007]
- 0.012 mM for sespendole (cell-based assay); Cricetulus griseus [Ohshiro 2007]
- 0.012 mM for sespendole (enzyme assay); Cricetulus griseus [Ohshiro 2007]
- 0.013 mM for celludinone A2 (cell-based assay, 37°C, pH not specified in the publication); Homo sapiens [Ohshiro 2018]
- 0.013 mM for K97-0239A (cell-based assay); Cricetulus griseus [Ohshiro 2007]
- 0.013 mM for K97-0239B (cell-based assay); Cricetulus griseus [Ohshiro 2007]
- 0.0135 mM for piperchabamide D; Rattus norvegicus [Rho 2007]
- 0.0136 mM for (3S,4aR,6S,6aS,12R,12aS,12bS)-6-(acetyloxy)-4-[(acetyloxy)methyl]-12-hydroxy-4,6a,12b-trimethyl-11-oxo-9-(pyridin-3-yl)-1,3,4,4a,5,6,6a,12,12a,12b-decahydro-2H,11H-naphtho[2,1-b]pyrano[3,4-e]pyran-3-yl 2-methylpropanoate (isozyme ACAT1, pH and temperature not specified in the publication); Homo sapiens [Ohtawa 2013b]
- 0.0138 mM for (1R)-1-(5,8-dihydroxy-1,4-dioxo-1,4-dihydronaphthalen-2-yl)-4-methylpent-3-en-1-yl 3-methylbutanoate; Homo sapiens [An 2007]
- 0.0138 mM for (3S,4aR,6S,6aS,12R,12aS,12bS)-3-(acetyloxy)-4-[(2-ethoxy-2-oxoethyl)carbamoyl]-12-hydroxy-4,6a,12b-trimethyl-11-oxo-9-(pyridin-3-yl)-1,3,4,4a,5,6,6a,12,12a,12b-decahydro-2H,11H-naphtho[2,1-b]pyrano[3,4-e]pyran-6-yl 4-cyanobenzoate (isozyme ACAT1, pH and temperature not specified in the publication); Homo sapiens [Ohtawa 2013b]
- 0.0139 mM for (2R,4bR,6S,6aS,12R,12aS,12bS,14aS)-12-hydroxy-4a,6a,12b-trimethyl-11-oxo-2-phenyl-9-(pyridin-3-yl)-4,4a,4b,5,6,6a,12,12a,12b,13,14,14a-dodecahydro-2H,11H-pyrano[3'',4'':5',6']pyrano[3',2':5,6]naphtho[2,1-d][1,3]dioxin-6-yl 4-nitrobenzoate (isozyme ACAT1, pH and temperature not specified in the publication); Homo sapiens [Ohtawa 2013c]
- 0.0139 mM for (2R,4bR,6S,6aS,12R,12aS,12bS,14aS)-12-hydroxy-4a,6a,12b-trimethyl-2-(2-methylphenyl)-11-oxo-9-(pyridin-3-yl)-4,4a,4b,5,6,6a,12,12a,12b,13,14,14a-dodecahydro-2H,11H-pyrano[3'',4'':5',6']pyrano[3',2':5,6]naphtho[2,1-d][1,3]dioxin-6-yl 4-fluorobenzoate (isozyme ACAT1, pH and temperature not specified in the publication); Homo sapiens [Ohtawa 2013c]
- 0.014 mM for (3S,4aR,6S,6aS,12R,12aS,12bS)-3-(acetyloxy)-12-hydroxy-4-[(2-methoxy-2-oxoethyl)carbamoyl]-4,6a,12b-trimethyl-11-oxo-9-(pyridin-3-yl)-1,3,4,4a,5,6,6a,12,12a,12b-decahydro-2H,11H-naphtho[2,1-b]pyrano[3,4-e]pyran-6-yl 4-cyanobenzoate (isozyme ACAT1, pH and temperature not specified in the publication); Homo sapiens [Ohtawa 2013b]
- 0.014 mM for 5-(2-{4-[(2S,3R,4S,5R)-5-(3,4-dimethoxyphenyl)-3,4-dimethyltetrahydrofuran-2-yl]-2-methoxyphenoxy}-1-propoxypropyl)-1,3-benzodioxole (IC50: 0.014 mM); Homo sapiens [Jeong 2005]
- 0.014 mM for avasimibe (THP-1 cell); Homo sapiens [Terasaka 2007]
- 0.0148 mM for methyl (3S,4aR,6S,6aS,12R,12aS,12bS)-3-(acetyloxy)-6-[(4-cyanobenzoyl)oxy]-12-hydroxy-4,6a,12b-trimethyl-11-oxo-9-(pyridin-3-yl)-1,3,4,4a,5,6,6a,12,12a,12b-decahydro-2H,11H-naphtho[2,1-b]pyrano[3,4-e]pyran-4-carboxylate (isozyme ACAT1, pH and temperature not specified in the publication); Homo sapiens [Ohtawa 2013b]
- 0.015 mM for celludinone A2 (cell-based assay, 37°C, pH not specified in the publication); Homo sapiens, Chlorocebus aethiops [Ohshiro 2018]
- 0.015 mM for pyripyropene C (IC50: 0.015 mM, ACAT1); Chlorocebus aethiops [Ohshiro 2007]
- 0.015 mM for pyripyropene C (enzyme assay); Cricetulus griseus [Ohshiro 2007]
- 0.015 mM for pyripyropene D (IC50: 0.015 mM, ACAT1); Chlorocebus aethiops [Ohshiro 2007]
- 0.015 mM for pyripyropene D (enzyme assay); Cricetulus griseus [Ohshiro 2007]
- 0.0152 mM for (3S,4aR,6S,6aS,12R,12aS,12bS)-3-(acetyloxy)-6-[(4-cyanobenzoyl)oxy]-12-hydroxy-4,6a,12b-trimethyl-11-oxo-9-(pyridin-3-yl)-1,3,4,4a,5,6,6a,12,12a,12b-decahydro-2H,11H-naphtho[2,1-b]pyrano[3,4-e]pyran-4-carboxylic acid (isozyme ACAT1, pH and temperature not specified in the publication); Homo sapiens [Ohtawa 2013b]
- 0.0152 mM for (3S,4aR,6S,6aS,12R,12aS,12bS)-3-(acetyloxy)-6-[(4-cyanobenzoyl)oxy]-12-hydroxy-4,6a,12b-trimethyl-11-oxo-9-(pyridin-3-yl)-1,3,4,4a,5,6,6a,12,12a,12b-decahydro-2H,11H-naphtho[2,1-b]pyrano[3,4-e]pyran-4-carboxylic acid (isozyme ACAT2, pH and temperature not specified in the publication); Homo sapiens [Ohtawa 2013b]
- 0.0152 mM for oleic acid anilide (inhibited ACAT activity in THP-1 macrophages); Homo sapiens [An 2008]
- 0.0159 mM for [7-(2,2-dimethylpropanamido)-4,6-dimethyl-1-octylindolin-5-yl]acetic acid hemisulfate (adrenal ACAT); Oryctolagus cuniculus [Takahashi 2008]
- 0.017 mM for 5-(1-butoxy-2-{4-[(2S,3R,4S,5R)-5-(3,4-dimethoxyphenyl)-3,4-dimethyltetrahydrofuran-2-yl]-2-methoxyphenoxy}propyl)-1,3-benzodioxole (IC50: 0.017 mM); Homo sapiens [Jeong 2005]
- 0.018 mM for purpactin C; Rattus norvegicus [Ohshiro 2007]
- 0.01872 mM for CI-1011 (recombinant ACAT-1); Homo sapiens [Ikenoya 2007]
- 0.01911 mM for CI-1011 (recombinant ACAT-2); Homo sapiens [Ikenoya 2007]
- 0.02 mM for 5-[2-{4-[(2S,3R,4S,5R)-5-(3,4-dimethoxyphenyl)-3,4-dimethyltetrahydrofuran-2-yl]-2-methoxyphenoxy}-1-(pentyloxy)propyl]-1,3-benzodioxole (IC50: 0.02 mM); Homo sapiens [Jeong 2005]
- 0.02 mM for beauveriolide I (cell-based assay); Cricetulus griseus [Ohshiro 2007]
- 0.02 mM for beauveriolide III (cell-based assay); Cricetulus griseus [Ohshiro 2007]
- 0.02 mM for phenochalasin A (cell-based assay); Cricetulus griseus [Ohshiro 2007]
- 0.02 mM for purpactin B; Rattus norvegicus [Ohshiro 2007]
- 0.02 mM for sespendole (IC50: 0.02 mM, ACAT1); Chlorocebus aethiops [Ohshiro 2007]
- 0.02 mM for sespendole (enzyme assay); Cricetulus griseus [Ohshiro 2007]
- 0.0218 mM for averufanin (isoform ACAT1, 37°C, cell-based assay); Chlorocebus aethiops [Sakai 2008]
- 0.022 mM for purpactin B (IC50: 0.022 mM, ACAT1); Chlorocebus aethiops [Ohshiro 2007]
- 0.0224 mM for (1R)-1-(5,8-dihydroxy-1,4-dioxo-1,4-dihydronaphthalen-2-yl)-4-methylpent-3-en-1-yl propanoate; Homo sapiens [An 2007]
- 0.0235 mM for avasimibe (ACAT-1); Homo sapiens [Terasaka 2007]
- 0.0245 mM for retrofractamide A; Rattus norvegicus [Rho 2007]
- 0.0246 mM for glabrol; Rattus norvegicus [Choi 2007]
- 0.025 mM for (24R)-ethylcholest-5-ene-3,7-diol; Homo sapiens [Lee 2008]
- 0.025 mM for spylidone (cell-based assay); Cricetulus griseus [Ohshiro 2007]
- 0.0251 mM for (1R)-1-(5,8-dihydroxy-1,4-dioxo-1,4-dihydronaphthalen-2-yl)-4-methylpent-3-en-1-yl 3-methylbutanoate; Homo sapiens [An 2007]
- 0.026 mM for glabrol; Homo sapiens [Choi 2007]
- 0.0273 mM for (3S,4aR,6S,6aS,12R,12aS,12bS)-6-(acetyloxy)-4-[(acetyloxy)methyl]-12-hydroxy-4,6a,12b-trimethyl-11-oxo-9-(pyridin-3-yl)-1,3,4,4a,5,6,6a,12,12a,12b-decahydro-2H,11H-naphtho[2,1-b]pyrano[3,4-e]pyran-3-yl propanoate (isozyme ACAT1, pH and temperature not specified in the publication); Homo sapiens [Ohtawa 2013b]
- 0.028 mM for [(3S,4aR,6S,6aS,12R,12aS,12bS)-3,6-bis(acetyloxy)-12-hydroxy-4,6a,12b-trimethyl-11-oxo-9-(pyridin-3-yl)-1,3,4,4a,5,6,6a,12,12a,12b-decahydro-2H,11H-naphtho[2,1-b]pyrano[3,4-e]pyran-4-yl]methyl 2-methylpropanoate (isozyme ACAT1, pH and temperature not specified in the publication); Homo sapiens [Ohtawa 2013b]
- 0.028 mM for purpactin C (IC50: 0.028 mM, ACAT1); Chlorocebus aethiops [Ohshiro 2007]
- 0.0281 mM for 2-[(2E,6Z,8E,10E)-dodeca-2,6,8,10-tetraenoylamino]-1,1-dimethylethyl acetate (IC50: 0.0281 mM); Homo sapiens [Park 2007]
- 0.0281 mM for beta-sanshool acetate; Homo sapiens [Park 2007]
- 0.0287 mM for (1R)-1-(5,8-dihydroxy-1,4-dioxo-1,4-dihydronaphthalen-2-yl)-4-methylpent-3-en-1-yl propanoate; Homo sapiens [An 2007]
- 0.03 mM for purpactin C (IC50: 0.03 mM, ACAT2); Chlorocebus aethiops [Ohshiro 2007]
- 0.03 mM for purpactin C (enzyme assay); Cricetulus griseus [Ohshiro 2007]
- 0.03 mM for pyripyropene A (IC50: above 0.03 mM, ACAT1); Chlorocebus aethiops [Ohshiro 2007]
- 0.03 mM for pyripyropene A (enzyme assay); Cricetulus griseus [Ohshiro 2007]
- 0.03 mM for pyripyropene B (IC50: 0.03 mM, ACAT1); Chlorocebus aethiops [Ohshiro 2007]
- 0.03 mM for pyripyropene B (enzyme assay); Cricetulus griseus [Ohshiro 2007]
- 0.03 mM for sterigmatocystin (isoform ACAT1, 37°C, cell-based assay); Chlorocebus aethiops [Sakai 2008]
- 0.0307 mM for (1R)-1-(5,8-dihydroxy-1,4-dioxo-1,4-dihydronaphthalen-2-yl)-4-methylpent-3-en-1-yl pent-4-enoate; Homo sapiens [An 2007]
- 0.031 mM for 5-(2-{4-[(2S,3R,4S,5R)-5-(3,4-dimethoxyphenyl)-3,4-dimethyltetrahydrofuran-2-yl]-2-methoxyphenoxy}-1-ethoxypropyl)-1,3-benzodioxole (IC50: 0.031 mM); Homo sapiens [Jeong 2005]
- 0.032 mM for biseokeaniamide C (enzyme-based assay, 37°C, pH not specified in the publication); Homo sapiens [Iwasaki 2017]
- 0.032 mM for pyripyropene C (cell-based assay); Cricetulus griseus [Ohshiro 2007]
- 0.0339 mM for 3beta-hydroxylup-20(29)-en-28-oic acid; Homo sapiens [Lee 2008]
- 0.034 mM for 5-[2-{4-[(2S,3R,4S,5R)-5-(3,4-dimethoxyphenyl)-3,4-dimethyltetrahydrofuran-2-yl]-2-methoxyphenoxy}-1-(hexyloxy)propyl]-1,3-benzodioxole (IC50: 0.034 mM); Homo sapiens [Jeong 2005]
- 0.035 mM for 5-(2-{4-[(2S,3R,4S,5R)-5-(3,4-dimethoxyphenyl)-3,4-dimethyltetrahydrofuran-2-yl]-2-methoxyphenoxy}-1-methoxypropyl)-1,3-benzodioxole (IC50: 0.035 mM); Homo sapiens [Jeong 2005]
- 0.035 mM for pyripyropene D; Rattus norvegicus [Ohshiro 2007]
- 0.038 mM for K97-0239A (IC50: 0.038 mM, ACAT2); Chlorocebus aethiops [Ohshiro 2007]
- 0.038 mM for K97-0239A (enzyme assay); Cricetulus griseus [Ohshiro 2007]
- 0.038 mM for pyripyropene B; Rattus norvegicus [Ohshiro 2007]
- 0.038 mM for pyripyropene D (cell-based assay); Cricetulus griseus [Ohshiro 2007]
- 0.0387 mM for 5alpha,8alpha-epidioxy-24(R)-methylcholesta-6,22-diene-3beta-ol; Homo sapiens [Lee 2008]
- 0.039 mM for beta-sanshool; Homo sapiens [Park 2007]
- 0.039 mM for beta-sanshool (IC50: 0.039 mM); Homo sapiens [Park 2007]
- 0.04 mM for K97-0239A (IC50: 0.04 mM, ACAT1); Chlorocebus aethiops [Ohshiro 2007]
- 0.04 mM for K97-0239A (enzyme assay); Cricetulus griseus [Ohshiro 2007]
- 0.04 mM for pyripyropene C; Rattus norvegicus [Ohshiro 2007]
- 0.0405 mM for pellitorin; Rattus norvegicus [Rho 2007]
- 0.042 mM for spylidone; Mus musculus [Ohshiro 2007]
- 0.043 mM for saucemeol B (IC50: 0.043 mM); Homo sapiens [Jeong 2005]
- 0.048 mM for lupeol (IC50: 0.048 mM, hACAT-1); Homo sapiens [Im 2006]
- 0.048 mM for pyripyropene B (cell-based assay); Cricetulus griseus [Ohshiro 2007]
- 0.0496 mM for (1R)-1-(5,8-dihydroxy-1,4-dioxo-1,4-dihydronaphthalen-2-yl)-4-methylpent-3-en-1-yl butanoate; Homo sapiens [An 2007]
- 0.05 mM for 5-[2-{4-[(2S,3R,4S,5R)-5-(3,4-dimethoxyphenyl)-3,4-dimethyltetrahydrofuran-2-yl]-2-methoxyphenoxy}-1-(heptyloxy)propyl]-1,3-benzodioxole (IC50: 0.05 mM); Homo sapiens [Jeong 2005]
- 0.052 mM for [(3S,4aR,6S,6aS,12R,12aS,12bS)-3,6-bis(acetyloxy)-12-hydroxy-4,6a,12b-trimethyl-11-oxo-9-(pyridin-3-yl)-1,3,4,4a,5,6,6a,12,12a,12b-decahydro-2H,11H-naphtho[2,1-b]pyrano[3,4-e]pyran-4-yl]methyl propanoate (isozyme ACAT1, pH and temperature not specified in the publication); Homo sapiens [Ohtawa 2013b]
- 0.0537 mM for (1R)-1-(5,8-dihydroxy-1,4-dioxo-1,4-dihydronaphthalen-2-yl)-4-methylpent-3-en-1-yl benzoate; Homo sapiens [An 2007]
- 0.0562 mM for (1R)-1-(5,8-dihydroxy-1,4-dioxo-1,4-dihydronaphthalen-2-yl)-4-methylpent-3-en-1-yl benzoate; Homo sapiens [An 2007]
- 0.0575 mM for isobutyrylshikonin; Homo sapiens [An 2007]
- 0.06 mM for dehydroretrofractamide; Rattus norvegicus [Rho 2007]
- 0.063 mM for (3S,4aR,6S,6aS,12R,12aS,12bS)-3-(benzoyloxy)-4-[(benzoyloxy)methyl]-12-hydroxy-4,6a,12b-trimethyl-11-oxo-9-(pyridin-3-yl)-1,3,4,4a,5,6,6a,12,12a,12b-decahydro-2H,11H-naphtho[2,1-b]pyrano[3,4-e]pyran-6-yl 4-cyanobenzoate (isozyme ACAT1, pH and temperature not specified in the publication); Homo sapiens [Ohtawa 2013b]
- 0.0639 mM for (3S,4aR,6S,6aS,12R,12aS,12bS)-3-(hexanoyloxy)-4-[(hexanoyloxy)methyl]-12-hydroxy-4,6a,12b-trimethyl-11-oxo-9-(pyridin-3-yl)-1,3,4,4a,5,6,6a,12,12a,12b-decahydro-2H,11H-naphtho[2,1-b]pyrano[3,4-e]pyran-6-yl 4-cyanobenzoate (isozyme ACAT1, pH and temperature not specified in the publication); Homo sapiens [Ohtawa 2013b]
- 0.0691 mM for (2R,4bR,6S,6aS,12R,12aS,12bS,14aS)-12-hydroxy-4a,6a,12b-trimethyl-2-(naphthalen-2-yl)-11-oxo-9-(pyridin-3-yl)-4,4a,4b,5,6,6a,12,12a,12b,13,14,14a-dodecahydro-2H,11H-pyrano[3'',4'':5',6']pyrano[3',2':5,6]naphtho[2,1-d][1,3]dioxin-6-yl 4-cyanobenzoate (isozyme ACAT1, pH and temperature not specified in the publication); Homo sapiens [Ohtawa 2013c]
- 0.07 mM for K97-0239B (IC50: above 0.07 mM, ACAT1); Chlorocebus aethiops [Ohshiro 2007]
- 0.07 mM for K97-0239B (enzyme assay); Cricetulus griseus [Ohshiro 2007]
- 0.0704 mM for shikonin; Homo sapiens [An 2007]
- 0.071 mM for (2R,4bR,6S,6aS,12R,12aS,12bS,14aS)-12-hydroxy-2-(2-methoxyphenyl)-4a,6a,12b-trimethyl-11-oxo-9-(pyridin-3-yl)-4,4a,4b,5,6,6a,12,12a,12b,13,14,14a-dodecahydro-2H,11H-pyrano[3'',4'':5',6']pyrano[3',2':5,6]naphtho[2,1-d][1,3]dioxin-6-yl 4-cyanobenzoate (isozyme ACAT1, pH and temperature not specified in the publication); Homo sapiens [Ohtawa 2013c]
- 0.0712 mM for (2R,4bR,6S,6aS,12R,12aS,12bS,14aS)-2-(2,6-dimethylphenyl)-12-hydroxy-4a,6a,12b-trimethyl-11-oxo-9-(pyridin-3-yl)-4,4a,4b,5,6,6a,12,12a,12b,13,14,14a-dodecahydro-2H,11H-pyrano[3'',4'':5',6']pyrano[3',2':5,6]naphtho[2,1-d][1,3]dioxin-6-yl 4-cyanobenzoate (isozyme ACAT1, pH and temperature not specified in the publication); Homo sapiens [Ohtawa 2013c]
- 0.0714 mM for (1R)-1-(5,8-dihydroxy-1,4-dioxo-1,4-dihydronaphthalen-2-yl)-4-methylpent-3-en-1-yl pent-4-enoate; Homo sapiens [An 2007]
- 0.0728 mM for (2R,4bR,6S,6aS,12R,12aS,12bS,14aS)-12-hydroxy-4a,6a,12b-trimethyl-2-(2-methylphenyl)-11-oxo-9-(pyridin-3-yl)-4,4a,4b,5,6,6a,12,12a,12b,13,14,14a-dodecahydro-2H,11H-pyrano[3'',4'':5',6']pyrano[3',2':5,6]naphtho[2,1-d][1,3]dioxin-6-yl 4-cyanobenzoate (isozyme ACAT1, pH and temperature not specified in the publication); Homo sapiens [Ohtawa 2013c]
- 0.0776 mM for (1R)-1-(5,8-dihydroxy-1,4-dioxo-1,4-dihydronaphthalen-2-yl)-4-methylpent-3-en-1-yl butanoate; Homo sapiens [An 2007]
- 0.0797 mM for gamma-sanshool; Homo sapiens [Park 2007]
- 0.0797 mM for gamma-sanshool (IC50: 0.0797 mM); Homo sapiens [Park 2007]
- 0.08 mM for (3S,4R,4aS,6S,6aS,12R,12aR,12bR)-4-[(acetyloxy)methyl]-12,12b-dihydroxy-4,6a-dimethyl-11-oxo-9-pyridin-3-yl-1,3,4,4a,5,6,6a,12,12a,12b-decahydro-2H,11H-benzo[f]pyrano[4,3-b]chromene-3,6-diyl diacetate (isoform ACAT1, cell-based assay); Chlorocebus aethiops [Ohshiro 2008]
- 0.08 mM for pyripyropene A; Rattus norvegicus [Ohshiro 2007]
- 0.08 mM for pyripyropene A (cell-based assay); Cricetulus griseus [Ohshiro 2007]
- 0.08 mM for pyripyropene A (isozyme ACAT1, pH and temperature not specified in the publication); Homo sapiens [Ohtawa 2013a]
- 0.0826 mM for gamma-sanshool; Homo sapiens [Park 2007]
- 0.0826 mM for gamma-sanshool (IC50: 0.0826 mM); Homo sapiens [Park 2007]
- 0.083 mM for betulin (IC50: 0.083 mM, hACAT-1); Homo sapiens [Im 2006]

References:
[Im 2006] Im, K.R.; Jeong, T.S.; Kwon, B.M.; Baek, N.I.; Kim, S.H.; Kim, D.K. Acyl-CoA: cholesterol acyltransferase inhibitors from Ilex macropoda (2006), Arch. Pharm. Res., 29, 191-194.
[Park 2007] Park, Y.D.; Lee, W.S.; An, S.; Jeong, T.S. Human acyl-CoA: cholesterol acyltransferase inhibitory activities of aliphatic acid amides from Zanthoxylum piperitum DC (2007), Biol. Pharm. Bull., 30, 205-207.
[Jeong 2005] Jeong, T.; Kim, K.S.; Yu, H.; Kim, M.J.; Cho, K.; Choi, Y.; Kim, H.; Park, H.; Lee, W.S. Saucerneol B derivatives as human acyl-CoA: cholesterol acyltransferase inhibitors (2005), Bioorg. Med. Chem. Lett., 15, 385-388.
[Ohshiro 2007] Ohshiro, T.; Rudel, L.L.; Omura, S.; Tomoda, H. Selectivity of microbial acyl-CoA: cholesterol acyltransferase inhibitors toward isozymes (2007), J. Antibiot., 60, 43-51.
[Terasaka 2007] Terasaka, N.; Miyazaki, A.; Kasanuki, N.; Ito, K.; Ubukata, N.; Koieyama, T.; Kitayama, K.; Tanimoto, T.; Maeda, N.; Inaba, T. ACAT inhibitor pactimibe sulfate (CS-505) reduces and stabilizes atherosclerotic lesions by cholesterol-lowering and direct effects in apolipoprotein E-deficient mice (2007), Atherosclerosis, 190, 239-247.
[Ikenoya 2007] Ikenoya, M.; Yoshinaka, Y.; Kobayashi, H.; Kawamine, K.; Shibuya, K.; Sato, F.; Sawanobori, K.; Watanabe, T.; Miyazaki, A. A selective ACAT-1 inhibitor, K-604, suppresses fatty streak lesions in fat-fed hamsters without affecting plasma cholesterol levels (2007), Atherosclerosis, 191, 290-297.
[An 2007] An, S.; Park, Y.; Paik, Y.; Jeong, T.; Lee, W.S. Human ACAT inhibitory effects of shikonin derivatives from Lithospermum erythrorhizon (2007), Bioorg. Med. Chem. Lett., 17, 1112-1116.
[Lee 2008] Lee, J.H.; Ryu, Y.B.; Lee, B.W.; Kim, J.H.; Lee, W.S.; Park, Y.; Jeong, T.; Park, K.H. Human acyl-CoA:cholesterol acyltransferase (hACAT) inhibitory activities of triterpenoids from roots of Glycine max (L.) merr (2008), Bull. Korean Chem. Soc., 29, 615-619.
[An 2008] An, S.; Jang, Y.S.; Park, J.S.; Kwon, B.M.; Paik, Y.K.; Jeong, T.S. Inhibition of acyl-coenzyme A:cholesterol acyltransferase stimulates cholesterol efflux from macrophages and stimulates farnesoid X receptor in hepatocytes (2008), Exp. Mol. Med., 40, 407-417.
[Choi 2007] Choi, J.H.; Rho, M.; Lee, S.W.; Kwon, O.E.; Park, H.R.; Kang, J.Y.; Lee, S.H.; Lee, H.S.; Bae, K.H.; Kim, Y.K. Glabrol, an acyl-coenzyme A: cholesterol acyltransferase inhibitor from licorice roots (2007), J. Ethnopharmacol., 110, 563-566.
[Takahashi 2008] Takahashi, K.; Kasai, M.; Ohta, M.; Shoji, Y.; Kunishiro, K.; Kanda, M.; Kurahashi, K.; Shirahase, H. Novel indoline-based acyl-CoA:cholesterol acyltransferase inhibitor with antiperoxidative activity: improvement of physicochemical properties and biological activities by introduction of carboxylic acid (2008), J. Med. Chem., 51, 4823-4833.
[Rho 2007] Rho, M.; Lee, S.W.; Park, H.R.; Choi, J.; Kang, J.Y.; Kim, K.; Lee, H.S.; Kim, Y.K. ACAT inhibition of alkamides identified in the fruits of Piper nigrum (2007), Phytochemistry, 68, 899-903.
[Ohshiro 2008] Ohshiro, T.; Ohte, S.; Matsuda, D.; Ohtawa, M.; Nagamitsu, T.; Sunazuka, T.; Harigaya, Y.; Rudel, L.L.; Omura, S.; Tomoda, H. Selectivity of pyripyropene derivatives in inhibition toward acyl-CoA:cholesterol acyltransferase 2 isozyme (2008), J. Antibiot., 61, 503-508.
[Sakai 2008] Sakai, K.; Ohte, S.; Ohshiro, T.; Matsuda, D.; Masuma, R.; Rudel, L.L.; Tomoda, H. Selective inhibition of acyl-CoA:cholesterol acyltransferase 2 isozyme by flavasperone and sterigmatocystin from Aspergillus species (2008), J. Antibiot., 61, 568-572.
[Ohtawa 2013a] Ohtawa, M.; Yamazaki, H.; Ohte, S.; Matsuda, D.; Ohshiro, T.; Rudel, L.L.; Omura, S.; Tomoda, H.; Nagamitsu, T. Synthesis and structure-activity relationship of pyripyropene A derivatives as potent and selective acyl-CoA:cholesterol acyltransferase 2 (ACAT2) inhibitors: part 1 (2013), Bioorg. Med. Chem. Lett., 23, 1285-1287.
[Ohtawa 2013b] Ohtawa, M.; Yamazaki, H.; Matsuda, D.; Ohshiro, T.; Rudel, L.L.; Omura, S.; Tomoda, H.; Nagamitsu, T. Synthesis and structure-activity relationship of pyripyropene A derivatives as potent and selective acyl-CoA:cholesterol acyltransferase 2 (ACAT2) inhibitors: part 2 (2013), Bioorg. Med. Chem. Lett., 23, 2659-2662.
[Ohtawa 2013c] Ohtawa, M.; Yamazaki, H.; Ohte, S.; Matsuda, D.; Ohshiro, T.; Rudel, L.L.; Omura, S.; Tomoda, H.; Nagamitsu, T. Synthesis and structure-activity relationship of pyripyropene A derivatives as potent and selective acyl-CoA:cholesterol acyltransferase 2 (ACAT2) inhibitors: part 3 (2013), Bioorg. Med. Chem. Lett., 23, 3798-3801.
[Zhan 2015] Zhan, Y.; Zhang, X.W.; Xiong, Y.; Li, B.L.; Nan, F.J. Design and synthesis of simple, yet potent and selective non-ring-A pyripyropene A-based inhibitors of acyl-coenzyme A: cholesterol acyltransferase 2 (ACAT2) (2015), Org. Biomol. Chem., 14, 747-751.
[Ohshiro 2018] Ohshiro, T.; Seki, R.; Fukuda, T.; Uchida, R.; Tomoda, H. Celludinones, new inhibitors of sterol O-acyltransferase, produced by Talaromyces cellulolyticus BF-0307 (2018), J. Antibiot., 71, 1000-1007 .
[Iwasaki 2017] Iwasaki, A.; Tadenuma, T.; Sumimoto, S.; Ohshiro, T.; Ozaki, K.; Kobayashi, K.; Teruya, T.; Tomoda, H.; Suenaga, K. Biseokeaniamides A, B, and C, sterol O-Acyltransferase inhibitors from an Okeania sp. marine cyanobacterium (2017), J. Nat. Prod., 80, 1161-1166 .
[Ohshiro 2017] Ohshiro, T.; Kobayashi, K.; Ohba, M.; Matsuda, D.; Rudel, L.L.; Takahashi, T.; Doi, T.; Tomoda, H. Selective inhibition of sterolO-acyltransferase 1 isozyme by beauveriolide III in intact cells (2017), Sci. Rep., 7, 4163 .